AQP5 (Homo sapiens): relations recorded in Comparative Toxicogenomics Database
Gene-to-gene relations here were derived automatically, often by joining two papers through a shared chemical. They need not mean that one gene acts on the other.

AQP5 has its expression controlled by WNT5A.
AQP5 is affected by (S)-naringenin [PMID 31301536]; 17beta-estradiol [PMID 19484750, 19654927, 24052564, 26372666, 32186404, 36828454]; Lactic Acid [PMID 30851411]; amphotericin B [PMID 28534445]; benzo[a]pyrene [PMID 27901495]; bisphenol A [PMID 26283537, 27522653]; butanal [PMID 26079696]; calcitriol [PMID 26485663]; carbachol [PMID 19443731]; cordycepin [PMID 32714076]; glycyrrhizinic acid [PMID 29452068]; histamine [PMID 19443731, 29452068]; hydrogen peroxide [PMID 32714076]; nickel atom [PMID 24768652, 25583101]; roflumilast [PMID 31301536]; valproic acid [PMID 29154799]; zearalenone [PMID 36828454].